Transketolase (gene TKT, UniProt P9WG25, HMDBP13083); also called TK

Organism: Mycobacterium tuberculosis H37Rv
EC: 2.2.1.1
Specific function: Catalyzes the reversible transfer of a two-carbon ketol group from sedoheptulose-7-phosphate to glyceraldehyde-3-phosphate, producing xylulose-5-phosphate and ribose-5-phosphate. Catalyzes the transfer of a two-carbon ketol group from a ketose donor to an aldose acceptor, via a covalent intermediate with the cofactor thiamine pyrophosphate.
Domains: Transket_pyr (PF02779), Transketolase_C (PF02780), Transketolase_N (PF00456)

Reactions
reaction R01067 (experimental data)
reaction R01641 (experimental data)
reaction R01830 (experimental data)
reaction R06590 (experimental data)

Associated metabolites
ribose-5-phosphate

Pathways
Biosynthesis of amino acids (map01230); Biosynthesis of secondary metabolites (map01110); Carbon metabolism (map01200); Microbial metabolism in diverse environments (map01120); Pentose phosphate pathway (map00030)

Gene Ontology
Biological process: pentose-phosphate shunt
Cellular component: extracellular region; plasma membrane; cell wall; cytosol
Molecular function: metal ion binding; transketolase activity

References
PMID 9634230, PMID 21969609, PMID 22645655